EC 1.14.13.39: nitric-oxide synthase (NADPH) (BRENDA) (part 4 of 15)
Reaction: 2 L-arginine + 2 NADPH + 2 H+ + 2 O2 = 2 Nomega-hydroxy-L-arginine + 2 NADP+ + 2 H2O

Substrates and products (continued):
- 2 L-arginine + 3 NADPH + 4 O2 + 3 H+ -> 2 L-citrulline + 2 NO + 3 NADP+ + 4 H2O; Rattus norvegicus, Mus musculus, Homo sapiens, Rattus norvegicus Sprague-Dawley, Rattus norvegicus Wistar, Bos taurus, Sus scrofa, Felis catus, Ovis aries, Nicotiana tabacum, Entamoeba histolytica, Staphylococcus aureus [Bredt 1990, Pufahl 1992, Klatt 1992a, Hevel 1992, Bush 1992, Xie 1992, Stuehr 1991a, Hiki 1992, Ohshima 1992, Hecker 1991, Schmidt 1991, Hevel 1991, Yui 1991a, Stuehr 1991b, Mayer 1990, Kosuga 1990, Wolff 1992, Leber 1999, Iwasaki 1999, Xia 1998, Cote 1996, Ghosh 1995, Foerstermann 1994, Nam 1998, Mittal 1994]
- 2 L-arginine + 3 NADPH + 4 O2 + 3 H+ -> 2 L-citrulline + 2 NO + 3 NADP+ + 4 H2O; further papers [Conrad 2002, Garcia-Pascual 1996, Sheng 1996, Demady 2001, Richards 1996, Wolff 1994, Reif 1995, Gerber 1997, Abu-Soud 1995, Presta 1997, Chandok 2003, Hernandez-Campos 2003, Hong 2003, Panda 2003, Moreau 2004, Golser 2003, Calderon-Cortes 2006]
- 2 L-arginine + 3 NADPH + 4 O2 + 3 H+ -> 2 L-citrulline + 2 NO + 3 NADP+ + 4 H2O (capacity to synthesize NO only through dimerization and binding of heme and tetrahydrobiopterin); Mus musculus [Baek 1993]
- 2 L-arginine + 3 NADPH + 4 O2 + 3 H+ -> 2 L-citrulline + 2 NO + 3 NADP+ + 4 H2O (dimeric structure is required for enzyme activity); Mus musculus [McMillan 2000, Siddhanta 1996]
- 2 L-arginine + 3 NADPH + 4 O2 + 3 H+ -> 2 L-citrulline + 2 NO + 3 NADP+ + 4 H2O (product: guanidino-nitrogen of L-arginine is oxidized to form NO and citrulline); Rattus norvegicus [Yui 1991b]
- 2 L-arginine + 3 NADPH + 4 O2 + 3 H+ -> 2 L-citrulline + 2 NO + 3 NADP+ + 4 H2O (product: probably via Nomega-hydroxy-L-arginine); Mus musculus, Rattus norvegicus [Stuehr 1992]
- 2 L-arginine + 3 NADPH + 4 O2 + 3 H+ -> 2 L-citrulline + 2 NO + 3 NADP+ + 4 H2O (product: the product is a guanylyl-cyclase-relaxing factor, that is identical with nitric oxide or a NO-releasing compound); Rattus norvegicus, Rattus norvegicus Sprague-Dawley, Sus scrofa, Homo sapiens [Schmidt 1992, Klatt 1992b, Knowles 1990b, Werner-Felmayer 1993]
- 2 L-arginine + 3 NADPH + 4 O2 + 3 H+ -> 2 L-citrulline + 2 NO + 3 NADP+ + 4 H2O (specific for NADPH, 5-electron oxidation of L-arginine); Mus musculus, Rattus norvegicus [White 1992]
- 2 L-arginine + 3 NADPH + 4 O2 + 3 H+ -> 2 L-citrulline + 2 NO + 3 NADP+ + 4 H2O (tetrahydrobiopterin is absolutely required for partial reaction 1); Mus musculus [Rusche 1998]
- 2 L-arginine + 3 NADPH + 4 O2 + 3 H+ -> 2 L-citrulline + 2 NO + 3 NADP+ + 4 H2O (the enzyme forms a five-coordinate, high-spin complex with L-arginine and analogues, e.g. N-hydroxy-L-arginine); Bacillus anthracis [Midha 2005]
- 2 L-arginine + 3 NADPH + 4 O2 + 3 H+ -> 2 L-citrulline + 2 NO + 3 NADP+ + 4 H2O (the overall reaction proceeds via 2 partial reactions: reaction 1 converts L-arginine into L-Ngamma-hydroxyarginine, reaction 2 converts L-Ngamma-hydroxyarginine into citrulline and nitric oxide); Mus musculus [Siddhanta 1996]
- 2 L-arginine + 3 NADPH + 4 O2 + 3 H+ => 2 L-citrulline + 2 NO + 3 NADP+ + 4 H2O (the overall reaction proceeds via 2 partial reactions: reaction 1 converts L-arginine into L-Ngamma-hydroxyarginine, reaction 2 converts L-Ngamma-hydroxyarginine into citrulline and nitric oxide); Rattus norvegicus [Campos 1995]
- 2,6-dichlorophenolindophenol + NADPH + O2 -> ? + NO + NADP+; Sus scrofa, Rattus norvegicus [Klatt 1992b, Knowles 1990b]
- 2,6-dichlorophenolindophenol + NADPH + O2 -> ? + NO + NADP+ (best substrate, about 10-fold increase in activity in presence of calmodulin); Drosophila melanogaster [Sengupta 2003]
- 2-hydroxy-1-(4-hydroxyphenyl)guanidine + NADPH + O2 -> ? + NO + NADP+; Rattus norvegicus [Moreau 2004]
- 2-hydroxy-1-isopropylguanidine + NADPH + O2 -> ? + NO + NADP+; Rattus norvegicus [Moreau 2004]
- adriamycin + NADPH + O2 -> ? + NO + NADP+; Homo sapiens [Fu 2004]
- ferricyanide + NADPH + O2 -> ferrocyanide + NADP+ + ?; Bos taurus, Drosophila melanogaster [Presta 1997, Sengupta 2003]
- ferricytochrome c + NADPH + O2 -> ferrocytochrome c + NO + NADP+; Drosophila melanogaster [Sengupta 2003]
- L-Ala-L-Arg + NADPH + O2 -> ? (endothelial microsomes, macrophage); Mus musculus, Bos taurus [Hecker 1991]
- L-Arg-L-Arg + NADPH + O2 -> ? (endothelial, microsomes, macrophage); Mus musculus, Bos taurus [Hecker 1991]
- L-Arg-L-Arg-L-Arg + NADPH + O2 -> ? (endothelial microsomes); Mus musculus, Bos taurus [Hecker 1991]
- L-Arg-L-Phe + NADPH + O2 -> ?; Mus musculus, Bos taurus [Hecker 1991]
- L-arginine + 3 NADPH + 3 H+ + 4 O2 -> 2 L-citrulline + 2 nitric oxide + 3 NADP+ + 4 H2O; Rattus norvegicus [Dai 2017]
- L-arginine + 3 NADPH + 3 H+ + 4 O2 -> 2 L-citrulline + 2 nitric oxide + 3 NADP+ + 4 H2O (proposed conformational model for nitric oxide synthesis by the enzyme. Nitric oxide synthesis involves two distinct changes in the holoenzyme complex: 1. an extended-to-closed conformational equilibrium that brings the reductase domains together in a cross-monomer arrangement, and 2. release and rotation of the FMN domain triggered by CaM binding that positions the FMN cofactor for electron transfer across to the adjacent oxygenase domain in the closed state); Rattus norvegicus [Yokom 2014]
- L-arginine + H2O2 + tetrahydrobiopterin -> ? + NO + NADP+; Drosophila melanogaster [Sengupta 2003]
- L-arginine + NADPH + O2 + tetrahydrobiopterin -> citrulline + NO + NADP+ + ?; Rattus norvegicus, Rattus norvegicus Sprague-Dawley, Drosophila melanogaster, Mus musculus [Schmidt 1992, Sengupta 2003, Wang 2005]
- L-homoarginine + NADPH + O2 -> ? (constitutive endothelial membrane-bound and inducible soluble macrophage enzyme); Mus musculus, Bos taurus [Hecker 1991]
- L-homoarginine + NADPH + O2 -> ? (poor substrate); Rattus norvegicus, Rattus norvegicus Wistar [Knowles 1990a]
- menadione + NADPH + O2 -> ? + NO + NADP+; Homo sapiens [Fu 2004]
- mitomycin c + NADPH + O2 -> ? + NO + NADP+; Homo sapiens [Fu 2004]
- N-hydroxy-L-arginine + H2O2 + tetrahydrobiopterin -> ? + NADP+; Drosophila melanogaster [Sengupta 2003]
- N-hydroxy-L-arginine + NADPH + O2 -> ? + NO + NADP+; Rattus norvegicus, Bacillus subtilis, Mus musculus [Panda 2004, Wang 2004, Moreau 2004]
- Ngamma-hydroxy-L-arginine + H2O2 -> citrulline + Ndelta-cyanoornithine + NO2- + NO3- (tetrahydrobiopterin-free; product: NO2-/NO3- as aerobic decomposition products from NO-); Mus musculus [Rusche 1998]
- Ngamma-hydroxy-L-arginine + NADPH + O2 -> citrulline + NADP+ + NO; Mus musculus, Bos taurus [Pufahl 1992, Baek 1993, Presta 1997]
- Ngamma-hydroxy-L-arginine + NADPH + O2 -> citrulline + NADP+ + NO (best substrate); Mus musculus, Bos taurus [Hecker 1991]
- Ngamma-hydroxy-L-arginine + NADPH + O2 -> citrulline + NADP+ + NO (reaction is possible without tetrahydrobiopterin, can also use H2O2 instead of NADPH and O2); Mus musculus [Rusche 1998]
- Ngamma-hydroxy-L-arginine + NADPH + O2 -> citrulline + NADP+ + NO (substrate is intermediate between reaction 1 and 2 to form citrulline and NO from L-arginine); Mus musculus [Rusche 1998]
- Ngamma-hydroxy-L-arginine + NADPH + O2 => citrulline + NADP+ + NO (substrate is intermediate between reaction 1 and 2 to form citrulline and NO from L-arginine); Rattus norvegicus [Campos 1995]
- nitroblue tetrazolium + 2 NADPH -> nitroblue tetrazolium formazan + 2 NADP+; Sus scrofa [Klatt 1992b]
- nitroblue tetrazolium + 2 NADPH -> nitroblue tetrazolium formazan + 2 NADP+ (NADPH-diaphorase reaction); Rattus norvegicus, Rattus norvegicus Sprague-Dawley [Schmidt 1992]
- Nomega-hydroxy-L-arginine + 2',3'-dialdehyde-NADPH + H+ + O2 <=> 2 L-citrulline + nitric oxide + 2',3'-dialdehyde-NADP+ + H2O; Rattus norvegicus [Schmidt 1992]
- Nomega-hydroxy-L-arginine + NADPH + H+ + O2 -> citrulline + nitric oxide + NADP+ + H2O (second half reaction via intermediate Nomega-hydroxy-L-arginine); Bacillus subtilis, Drosophila melanogaster, Staphylococcus aureus, Rattus norvegicus [Chartier 2007a, Ray 2007a, Chartier 2007b, Wang 2007b, Gao 2007, Wei 2008]
- Nomega-hydroxy-L-arginine + NADPH + H+ + O2 -> citrulline + nitric oxide + NADP+ + H2O (second half reaction via intermediate Nomega-hydroxy-L-arginine, FeII and FeII-NO complexes bind Nomega-hydroxy-L-arginine, overview); Staphylococcus aureus [Chartier 2007a]
- Nomega-hydroxy-L-arginine + NADPH + H+ + O2 -> L-citrulline + NADP+ + NO + H2O (second half reaction); Homo sapiens [de Visser 2008]
- oxidized cytochrome c + NADPH + O2 -> reduced cytochrome c + NADP+ + H2O; Homo sapiens, Mus musculus, Bos taurus [Leber 1999, McMillan 2000, Ghosh 1995, Presta 1997, Tran 2008]
- oxidized cytochrome c + NADPH + O2 -> reduced cytochrome c + NADP+ + H2O (reaction is enhanced by addition of calmodulin at 0.0002 mM); Sus scrofa [Klatt 1992b]
- oxidized cytochrome c + NADPH + O2 -> reduced cytochrome c + NADP+ + H2O (wild-type and mutants); Mus musculus [Richards 1996]
- peroxynitrite + 4-hydroxyphenylacetic acid + NADPH + H+ -> 4-hydroxyl-3-nitro-phenylacetic acid + NADP+ + H2O (oxidation and nitration, although H4B binding seems unable to affect iNOSoxy capacity to activate peroxynitrite decomposition, the binding of Arg and citrulline at the distal side of the heme pocket drastically reduces peroxynitrite activation; product: product dimers); Mus musculus [Marechal 2007]

Cofactors:
- (6R)-5,6,7,8-tetrahydro-L-biopterin; Homo sapiens [Mikula 2009]
- (6R)-tetrahydrobiopterin; Rattus norvegicus, Mus musculus [Wang 2005]
- (6R)-tetrahydrobiopterin (enzyme-bound); Bacillus anthracis [Midha 2005]
- (6R)-tetrahydrobiopterin (required); Drosophila melanogaster [Ray 2007a]
- 2',3'-dialdehyde analogue of NADPH (activation, can substitute for NADPH at low concentrations, inhibitory at concentrations of 40times the apparent Km-value or after prolonged incubation); Rattus norvegicus [Schmidt 1992]
- 2,6-dichlorophenolindophenol (activation); Sus scrofa [Klatt 1992b]
- 5,6,7,8-tetrahydro-L-biopterin; Mus musculus, Rattus norvegicus, Sus scrofa, Bos taurus, Homo sapiens, Ovis aries, Drosophila melanogaster, Nicotiana tabacum, Bacillus subtilis [White 1992, Klatt 1992b, Stuehr 1991a, Ohshima 1992, Schmidt 1991, Mayer 1990, Kosuga 1990, Conrad 2002, Garcia-Pascual 1996, Reif 1995, Lacza 2001, Presta 1997, Sengupta 2003, Chandok 2003, Panda 2004, Wang 2004, Tran 2008, Lee 2008, Schmidt 2008, de Visser 2008, Sabat 2009, Li 2008, Tran 2009, Cantoni 2008, Serfozo 2008]
- 5,6,7,8-tetrahydro-L-biopterin; further papers [Jin 2009, Dooley 2008]
- 5,6,7,8-tetrahydro-L-biopterin (0.003 mM); Rattus norvegicus [Sullivan 2008]
- 5,6,7,8-tetrahydro-L-biopterin (0.04 mol per mol of subunit); Mus musculus [Abu-Soud 1995]
- 5,6,7,8-tetrahydro-L-biopterin (0.19 mol bound per mol of dimer); Mus musculus [Baek 1993]
- 5,6,7,8-tetrahydro-L-biopterin (absolute requirement, recombinant from Pichia pastoris); Homo sapiens [Leber 1999]
- 5,6,7,8-tetrahydro-L-biopterin (activity is correlated directly to bound biopterin concentration); Mus musculus [Hevel 1992]
- 5,6,7,8-tetrahydro-L-biopterin (enhances initial rate of NO-formation); Mus musculus [Pufahl 1992]
- 5,6,7,8-tetrahydro-L-biopterin (enzyme purified in absence of biopterin contains substoichiometric concentration, if purified in presence of biopterin it contains 1 mol biopterin per mol MW 130000 subunit); Mus musculus [Hevel 1992]
- 5,6,7,8-tetrahydro-L-biopterin (i.e. (6R)-2-amino-4-hydroxy-6-(L-erythro-1,2-dihydroxypropyl)-5,6,7,8-tetrahydropteridine, 6R-isomer, requirement, biopteroflavoprotein, 1 mol tetrahydrobiopterin per mol enzyme dimer); Rattus norvegicus [Schmidt 1992]
- 5,6,7,8-tetrahydro-L-biopterin (not required for activity); Bos taurus [Nam 1998]
- 5,6,7,8-tetrahydro-L-biopterin (only wild-type); Mus musculus [Richards 1996]
- 5,6,7,8-tetrahydro-L-biopterin (presumably tightly enzyme-bound); Mus musculus [Hevel 1991]
- 5,6,7,8-tetrahydro-L-biopterin (required); Rattus norvegicus, Homo sapiens, Mus musculus, Felis catus [Yui 1991a, Yui 1991b, Werner-Felmayer 1993, Campos 1995, Siddhanta 1996, Rusche 1998, Baek 1993, Cote 1996]
- 5,6,7,8-tetrahydro-L-biopterin (required for the first partial reaction, formation of NG-hydroxy-L-arginine); Mus musculus [Rusche 1998]
- 5,6,7,8-tetrahydro-L-biopterin (stimulates); Bos taurus [Wever 1997, Wolff 1994]
- 5,6,7,8-tetrahydro-L-biopterin (stimulates 4fold at 0.001 mM); Homo sapiens [Klatt 1992a]
- 5,6,7,8-tetrahydro-L-biopterin (stimulates 9fold); Bos taurus [Wolff 1992]
- beta-NADPH; Rattus norvegicus [Seckler 2020]
- Calmodulin; Rattus norvegicus, Bos taurus, Homo sapiens, Mus musculus, Drosophila melanogaster [Hiki 1992, Ohshima 1992, Schmidt 1991, Werner-Felmayer 1993, Conrad 2002, Reif 1995, Saini 2006, Ray 2007b, Mikula 2009, Lee 2008, Schmidt 2008, de Visser 2008, Sabat 2009, Li 2008, Serfozo 2008, Jin 2009, Dooley 2008]
- Calmodulin (15fold stimulation of cytochrome c reduction of wild-type and mutants C415A and C415H); Mus musculus [Richards 1996]
- Calmodulin (30 nM); Rattus norvegicus [Sullivan 2008]
- Calmodulin (Ca2+/calmodulin is required for superoxide formation in absence of tetrahydropterin); Homo sapiens [Xia 1998]
- Calmodulin (Ca2+/calmodulin stimulates cytochrome c reductase activity); Bos taurus, Mus musculus [Wolff 1992, Richards 1996]
- Calmodulin (NADPH-diaphorase activity of the enzyme is Ca2+/calmodulin independent); Rattus norvegicus [Schmidt 1992]
- Calmodulin (activation, potent stimulator of purified, not crude, enzyme preparation); Rattus norvegicus [Bredt 1990]
- Calmodulin (dependent on); Drosophila melanogaster, Rattus norvegicus [Ray 2007a, Wei 2008]
- Calmodulin (dependent on, endothelial enzyme); Homo sapiens, Bos taurus [Leber 1999, Wolff 1994]
- Calmodulin (enzyme-bound is required, supplemented stimulates); Bos taurus [Presta 1997]
- Calmodulin (enzyme-bound, the binding sequence links the two enzyme domains); Bacillus anthracis [Midha 2005]
- Calmodulin (in the absence of calmodulin, the wild type enzyme activity is less than 15% of the maximum calmodulin-dependent values); Bos taurus [Tran 2009]
- Calmodulin (maximum calmodulin-dependent activity is measured at 1.5 mM CaCl2, phosphorylation within an autoinhibitory domain in endothelial nitric oxide synthase reduces the Ca2+ concentrations required for calmodulin to bind and activate the enzyme); Bos taurus [Tran 2008]
- Calmodulin (murine macrophage enzyme is Ca2+/calmodulin independent); Mus musculus [Xie 1992, Stuehr 1991a]
- Calmodulin (no stimulation with exogenous calmodulin, inducible isoform from liver); Homo sapiens [Gerber 1997]
- Calmodulin (rat neutrophil enzyme is calmodulin independent); Rattus norvegicus [Yui 1991b, Kosuga 1990]
- Calmodulin (required); Mus musculus, Felis catus, Bos taurus, Rattus norvegicus, Ovis aries [Siddhanta 1996, Baek 1993, Cote 1996, Ghosh 1995, Nam 1998, Mittal 1994, Garcia-Pascual 1996]
- Calmodulin (the enzyme bears a Ca2+/calmodulin dependent FAD and FMN containing reductase domain which transfers electrons from NADPH to a variety of acceptors); Sus scrofa [Klatt 1992b]
- cytochrome c; Drosophila melanogaster, Rattus norvegicus, Bos taurus [Ray 2007b, Gao 2007, Ilagan 2008]
- cytochrome c (activation); Sus scrofa [Klatt 1992b]
- FAD; Rattus norvegicus, Mus musculus, Felis catus, Bos taurus, Nicotiana tabacum, Leishmania amazonensis, Homo sapiens, Drosophila melanogaster [Yui 1991a, Stuehr 1991b, Rusche 1998, Cote 1996, Ghosh 1995, Conrad 2002, Abu-Soud 1995, Lacza 2001, Presta 1997, Chandok 2003, Genestra 2006, Ghosh 2006, Saini 2006, Ray 2007b, Ilagan 2008, Yan 2020, Chennoufi 2019, Guerby 2021, Seckler 2020]

References:
[Knowles 1990a] Knowles, R.G.; Merrett, M.; Salter, M.; Moncada, S. Differential induction of brain, lung and liver nitric oxide synthase by endotoxin in the rat (1990), Biochem. J., 270, 833-836.
[Bredt 1990] Bredt, D.S.; Snyder, S.H. Isolation of nitric oxide synthetase, a calmodulin-requiring enzyme (1990), Proc. Natl. Acad. Sci. USA, 87, 682-685.
[Stuehr 1992] Stuehr, D.J.; Ikeda-Saito, M. Spectral characterization of brain and macrophage nitric oxide synthases. Cytochrome P-450-like hemeproteins that contain a flavin semiquinone radical (1992), J. Biol. Chem., 267, 20547-20550.
[Pufahl 1992] Pufahl, R.A.; Nanjappan, P.G.; Woodard, R.W.; Marletta, M.A. Mechanistic probes of N-hydroxylation of L-arginine by the inducible nitric oxide synthase from murine macrophages (1992), Biochemistry, 31, 6822-6828.
[Klatt 1992a] Klatt, P.; Heinzel, B.; Mayer, B.; Ambach, E.; Werner-Felmayer, G.; Wachter, H.; Werner, E.R. Stimulation of human nitric oxide synthase by tetrahydrobiopterin and selective binding of the cofactor (1992), FEBS Lett., 305, 160-162.
[Hevel 1992] Hevel, J.M.; Marletta, M.A. Macrophage nitric oxide synthase: relationship between enzyme-bound tetrahydrobiopterin and synthase activity (1992), Biochemistry, 31, 7160-7165.
[Schmidt 1992] Schmidt, H.H.H.W.; Smith, R.M.; Nakane, M.; Murad, F. Ca2+/calmodulin-dependent NO synthase type I: a biopteroflavoprotein with Ca2+/calmodulin-independent diaphorase and reductase activities (1992), Biochemistry, 31, 3243-3249.
[Bush 1992] Bush, P.A.; Gonzalez, N.E.; Griscavage, J.M.; Ignarro, L.J. Nitric oxide synthase from cerebellum catalyzes the formation of equimolar quantities of nitric oxide and citrulline from L-arginine (1992), Biochem. Biophys. Res. Commun., 185, 960-966.
[White 1992] White, K.A.; Marletta, M.A. Nitric oxide synthase is a cytochrome P-450 type hemoprotein (1992), Biochemistry, 31, 6627-6631.
[Klatt 1992b] Klatt, P.; Heinzel, B.; John, M.; Kastner, M.; Böhme, E.; Mayer, B. Ca2+/calmodulin-dependent cytochrome c reductase activity of brain nitric oxide synthase (1992), J. Biol. Chem., 267, 11374-11378.
[Xie 1992] Xie, Q.W.; Hearn, J.C.; Calaycay, J.; Mumford, R.A.; Swiderek, K.M.; Lee, T.D.; Ding, A.; Troso, T.; Nathan, C. Cloning and characterization of inducible nitric oxide synthase from mouse macrophages (1992), Science, 256, 225-228.
[Stuehr 1991a] Stuehr, D.J.; Cho, H.J.; Kwon, N.S.; Weise, M.F.; Nathan, C.F. Purification and characterization of the cytokine-induced macrophage nitric oxide synthase: an FAD- and FMN-containing flavoprotein (1991), Proc. Natl. Acad. Sci. USA, 88, 7773-7777.
[Hiki 1992] Hiki, K.; Hattori, R.; Kawai, C.; Yui, Y. Purification of insoluble nitric oxide synthase from rat cerebellum (1992), J. Biochem., 111, 556-558.
[Ohshima 1992] Ohshima, H.; Oguchi, S.; Adachi, H.; Iida, S.; Suzuki, H.; Sugimura, T.; Esumi, H. Purification of nitric oxide synthase from bovine brain: immunological characterization and tissue distribution (1992), Biochem. Biophys. Res. Commun., 183, 238-244.
[Hecker 1991] Hecker, M.; Walsh, D.T.; Vane, J.R. On the substrate specificity of nitric oxide synthase (1991), FEBS Lett., 294, 221-224.
[Schmidt 1991] Schmidt, H.H.H.W.; Murad, F. Purification and characterization of a human NO synthase (1991), Biochem. Biophys. Res. Commun., 181, 1372-1377.
[Hevel 1991] Hevel, J.M.; White, K.A.; Marletta, M.A. Purification of the inducible murine macrophage nitric oxide synthase. Identification as a flavoprotein (1991), J. Biol. Chem., 266, 22789-22791.
[Yui 1991a] Yui, Y.; Hattori, R.; Kosuga, K.; Eizawa, H.;Hiki, K.; Kawai, C. Purification of nitric oxide synthase from rat macrophages (1991), J. Biol. Chem., 266, 12544-12547.
[Yui 1991b] Yui, Y.; Hattori, R.; Kosuga, K.; Eizawa, H.;Hiki, K.; Ohkawa, S.; Ohnishi, K.; Terao, S.; Kawai, C. Calmodulin-independent nitric oxide synthase from rat polymorphonuclear neutrophils (1991), J. Biol. Chem., 266, 3369-3371.
[Stuehr 1991b] Stuehr, D.J.; Fasehun, O.A.; Kwon, N.S.; Gross, S.S.; Gonzalez, J.A.; Levi, R.; Nathan, C.F. Inhibition of macrophage and endothelial cell nitric oxide synthase by diphenyleneiodonium and its analogs (1991), FASEB J., 5, 98-103.
[Knowles 1990b] Knowles, R.G.; Palacios, M.; Palmer, R.M.J.; Moncada, S. Kinetic characteristics of nitric oxide synthase from rat brain (1990), Biochem. J., 269, 207-210.
[Mayer 1990] Mayer, B.; John, M.; Böhme, E. Purification of a Ca2+/calmodulin-dependent nitric oxide synthase from porcine cerebellum. Cofactor-role of tetrahydrobiopterin (1990), FEBS Lett., 277, 215-219.
[Kosuga 1990] Kosuga, K.; Yui, Y.; Hattori, R.; Eizawa, H.;Hiki, K.; Kawai, C. Stabilizing factor(s) of nitric oxide (NO) synthetase (1990), Biochem. Biophys. Res. Commun., 172, 705-708.
[Wolff 1992] Wolff, D.J.; Datto, G.A. Identification and characterization of a calmodulin-dependent nitric oxide synthase from GH3 pituitary cells (1992), Biochem. J., 285, 201-206.
[Werner-Felmayer 1993] Werner-Felmayer, G.; Werner, E.R.; Fuchs, D.; Hausen, A.; Mayer, B.; Reibnegger, G.; Weiss, G.; Wachter, H. Calcium/calmodulin-dependent nitric oxide synthase activity in the human cervix carcinoma cell line ME-180 (1993), Biochem. J., 289, 357-361.
[Leber 1999] Leber, A.; Hemmens, B.; Klosch, B.; Goessler, W.; Raber, G.; Mayer, B.; Schmidt, K. Characterization of recombinant human endothelial nitric-oxide synthase purified from the yeast Pichia pastoris (1999), J. Biol. Chem., 274, 37658-37664.
[Iwasaki 1999] Iwasaki, T.; Hori, H.; Hayashi, Y.; Nishino, T.; Tamura, K.; Oue, S.; Iizuka, T.; Ogura, T.; Esumi, H. Characterization of mouse nNOS2, a natural variant of neuronal nitric-oxide synthase produced in the central nervous system by selective alternative splicing (1999), J. Biol. Chem., 274, 17559-17566.
[Xia 1998] Xia, Y.; Tsai, A.L.; Berka, V.; Zweier, J.L. Superoxide generation from endothelial nitric-oxide synthase. A Ca2+/calmodulin-dependent and tetrahydrobiopterin regulatory process (1998), J. Biol. Chem., 273, 25804-25808.
[McMillan 2000] McMillan, K.; Adler, M.; Auld, D.S.; Baldwin, J.J.; Blasko, E.; Browne, L.J.; Chelsky, D.; Davey, D.; Dolle, R.E.; Eagen, K.A.; Erickson, S.; Feldman, R.I.; Glaser, C.B.; Mallari, C.; Morrissey, M.M.; Ohlmeyer, M.H.J.; Pan, G.; Parkinson, J.F.; Phillips, G.B.; Polokoff, M.A.; Sigal, N.H.; Vergona, R.; Whitlow, M.; Young, T.A.; Devlin, J.J Allosteric inhibitors of inducible nitric oxide synthase dimerization discovered via combinatorial chemistry (2000), Proc. Natl. Acad. Sci. USA, 97, 1506-1511.
[Campos 1995] Campos, K.L.; Giovanelli, J.; Kaufman, S. Characteristics of the nitric oxide synthase-catalyzed conversion of arginine to N-hydroxyarginine, the first oxygenation step in the enzymic synthesis of nitric oxide (1995), J. Biol. Chem., 270, 1721-1728.
[Siddhanta 1996] Siddhanta, U.; Wu, C.; Abu-Soud, H.M.; Zhang, J.; Ghosh, D.K.; Stuehr, D.J. Heme iron reduction and catalysis by a nitric oxide synthase heterodimer containing one reductase and two oxygenase domains (1996), J. Biol. Chem., 271, 7309-7312.
[Rusche 1998] Rusche, K.M.; Spiering, M.M.; Marletta, M.A. Reactions catalyzed by tetrahydrobiopterin-free nitric oxide synthase (1998), Biochemistry, 37, 15503-15512.
[Baek 1993] Baek, K.J.; Thiel, B.A.; Lucas, S.; Stuehr, D.J. Macrophage nitric oxide synthase subunits. Purification, characterization, and role of prosthetic groups and substrate in regulating their association into a dimeric enzyme (1993), J. Biol. Chem., 268, 21120-21129.
[Cote 1996] Cote, J.F.; Roberge, A.G. Nitric oxide synthase in cat brain: cofactors - enzyme-substrate interaction (1996), Free Radic. Biol. Med., 21, 109-115.
[Ghosh 1995] Ghosh, D.K.; Stuehr, D.J. Macrophage NO synthase: characterization of isolated oxygenase and reductase domains reveals a head-to-head subunit interaction (1995), Biochemistry, 34, 801-807.
[Foerstermann 1994] Foerstermann, U.; Closs, E.I.; Pollock, J.S.; Nakane, M.; Schwarz, P.; Gath, I.; Kleinert, H. Nitric oxide synthase isoenzymes. Characterization, purification, molecular cloning, and functions (1994), Hypertension, 23, 1121-1131.
[Nam 1998] Nam, S.W.; Seo, D.W.; Sung, D.S.; Han, J.W.; Hong, S.Y.; Lee, H.W. Nitric oxide synthase from bovine pancreas: purification and characterization (1998), Arch. Pharm. Res., 21, 128-134.
[Mittal 1994] Mittal, C.K.; Jadhav, A.L. Calcium-dependent inhibition of constitutive nitric oxide synthase (1994), Biochem. Biophys. Res. Commun., 203, 8-15.
[Wever 1997] Wever, R.M.F.; Van Dam, T.; Van Rijn, H.J.M.; De Groot, F.; Rabelink, T.J. Tetrahydrobiopterin regulates superoxide and nitric oxide generation by recombinant endothelial nitric oxide synthase (1997), Biochem. Biophys. Res. Commun., 237, 340-344.
[Conrad 2002] Conrad, K.P.; Powers, R.W.; Davis, A.K.; Novak, J. Citrulline is not the major product using the standard NOS activity assay on renal cortical homogenates (2002), Am. J. Physiol., 282, R303-R310.
[Garcia-Pascual 1996] Garcia-Pascual, A.; Costa, G.; Labadia, A.; Persson, K.; Triguero, D. Characterization of nitric oxide synthase activity in sheep urinary tract: functional implications (1996), Br. J. Pharmacol., 118, 905-914.
[Sheng 1996] Sheng, H.; Ignarro, L.J. Biochemical and immunohistochemical characterization of nitric oxide synthase in the rat retina (1996), Pharm. Res., 33, 29-34.
[Demady 2001] Demady, D.R.; Jianmongkol, S.; Vuletich, J.L.; Bender, A.T.; Osawa, Y. Agmatine enhances the NADPH oxidase activity of neuronal NO synthase and leads to oxidative inactivation of the enzyme (2001), Mol. Pharmacol., 59, 24-29.
[Richards 1996] Richards, M.K.; Clague, M.J.; Marletta, M.A. Characterization of C415 mutants of neuronal nitric oxide synthase (1996), Biochemistry, 35, 7772-7780.
[Wolff 1994] Wolff, D.J.; Lubeskie, A.; Umansky, S. The inhibition of the constitutive bovine endothelial nitric oxide synthase by imidazole and indazole agents (1994), Arch. Biochem. Biophys., 314, 360-366.
[Reif 1995] Reif, D.W.; McCreedy, S.A. N-Nitro-L-arginine and N-monomethyl-L-arginine exhibit a different pattern of inactivation toward the three nitric oxide synthases (1995), Arch. Biochem. Biophys., 320, 170-176.
[Gerber 1997] Gerber, N.C.; Nishida, C.R.; de Montellano, P.R.O. Characterization of human liver inducible nitric oxide synthase expressed in Escherichia coli (1997), Arch. Biochem. Biophys., 343, 249-253.
[Abu-Soud 1995] Abu-Soud, H.M.; Loftus, M.; Stuehr, D.J. Subunit dissociation and unfolding of macrophage NO synthase: relationship between enzyme structure, prosthetic group binding, and catalytic function (1995), Biochemistry, 34, 11167-11175.
[Lacza 2001] Lacza, Z.; Puskar, M.; Figueroa, J.P.; Zhang, J.; Rajapakse, N.; Busija, D.W. Mitochondrial nitric oxide synthase is constitutively active and is functionally upregulated in hypoxia (2001), Free Radic. Biol. Med., 31, 1609-1615.
[Presta 1997] Presta, A.; Liu, J.; Sessa, W.C.; Stuehr, D.J. Substrate binding and calmodulin binding to endothelial nitric oxide synthase coregulate its enzymic activity (1997), Nitric Oxide, 1, 74-87.
[Fu 2004] Fu, J.; Yamamoto, K.; Guan, Z.W.; Kimura, S.; Iyanagi, T. Human neuronal nitric oxide synthase can catalyze one-electron reduction of adriamycin: role of flavin domain (2004), Arch. Biochem. Biophys., 427, 180-187.
[Sengupta 2003] Sengupta, R.; Sahoo, R.; Mukherjee, S.; Regulski, M.; Tully, T.; Stuehr, D.J.; Ghosh, S. Characterization of Drosophila nitric oxide synthase: a biochemical study (2003), Biochem. Biophys. Res. Commun., 306, 590-597.
[Wang 2005] Wang, Z.Q.; Wei, C.C.; Santolini, J.; Panda, K.; Wang, Q.; Stuehr, D.J. A tryptophan that modulates tetrahydrobiopterin-dependent electron transfer in nitric oxide synthase regulates enzyme catalysis by additional mechanisms (2005), Biochemistry, 44, 4676-4690.
[Chandok 2003] Chandok, M.R.; Ytterberg, A.J.; van Wijk, K.J.; Klessig, D.F. The pathogen-inducible nitric oxide synthase (iNOS) in plants is a variant of the P protein of the glycine decarboxylase complex (2003), Cell, 113, 469-482.
[Hernandez-Campos 2003] Hernandez-Campos, M.E.; Campos-Rodriguez, R.; Tsutsumi, V.; Shibayama, M.; Garcia-Latorre, E.; Castillo-Henkel, C.; Valencia-Hernandez, I. Nitric oxide synthase in Entamoeba histolytica: its effect on rat aortic rings (2003), Exp. Parasitol., 104, 87-95.
[Hong 2003] Hong, I.S.; Kim, Y.K.; Choi, W.S.; Seo, D.W.; Yoon, J.W.; Han, J.W.; Lee, H.Y.; Lee, H.W. Purification and characterization of nitric oxide synthase from Staphylococcus aureus (2003), FEMS Microbiol. Lett., 222, 177-182.
[Panda 2003] Panda, K.; Adak, S.; Aulak, K.S.; Santolini, J.; McDonald, J.F.; Stuehr, D.J. Distinct influence of N-terminal elements on neuronal nitric-oxide synthase structure and catalysis (2003), J. Biol. Chem., 278, 37122-37131.
[Panda 2004] Panda, K.; Adak, S.; Konas, D.; Sharma, M.; Stuehr, D.J. A conserved aspartate (Asp-1393) regulates NADPH reduction of neuronal nitric-oxide synthase: implications for catalysis (2004), J. Biol. Chem., 279, 18323-18333.
[Wang 2004] Wang, Z.Q.; Wei, C.C.; Sharma, M.; Pant, K.; Crane, B.R.; Stuehr, D.J. A conserved Val to Ile switch near the heme pocket of animal and bacterial nitric-oxide synthases helps determine their distinct catalytic profiles (2004), J. Biol. Chem., 279, 19018-19025.
[Moreau 2004] Moreau, M.; Takahashi, H.; Sari, M.A.; Boucher, J.L.; Sagami, I.; Shimizu, T.; Mansuy, D. Importance of valine 567 in substrate recognition and oxidation by neuronal nitric oxide synthase (2004), J. Inorg. Biochem., 98, 1200-1209.
[Golser 2003] Golser, R.; Gorren, A.C.; Mayer, B.; Schmidt, K. Functional characterization of Glu298Asp mutant human endothelial nitric oxide synthase purified from a yeast expression system (2003), Nitric Oxide, 8, 7-14.
[Calderon-Cortes 2006] Calderon-Cortes, E.; Clemente-Guerrero, M.; Sierra-Campos, E.; Cortes-Rojo, C.; Gaona-Zamudio, F.J.; Villalobos-Molina, R.; Saavedra-Molina, A. Functional characterization of brain mitochondrial nitric oxide synthase during hypertension and aging (2006), Amino Acids, 30, 73-80.
[Genestra 2006] Genestra, M.; Guedes-Silva, D.; Souza, W.J.; Cysne-Finkelstein, L.; Soares-Bezerra, R.J.; Monteiro, F.P.; Leon, L.L. Nitric oxide synthase (NOS) characterization in Leishmania amazonensis axenic amastigotes (2006), Arch. Med. Res., 37, 328-333.
[Midha 2005] Midha, S.; Mishra, R.; Aziz, M.A.; Sharma, M.; Mishra, A.; Khandelwal, P.; Bhatnagar, R. Cloning, expression, and characterization of recombinant nitric oxide synthase-like protein from Bacillus anthracis (2005), Biochem. Biophys. Res. Commun., 336, 346-356.
[Ghosh 2006] Ghosh, D.K.; Holliday, M.A.; Thomas, C.; Weinberg, J.B.; Smith, S.M.; Salerno, J.C. Nitric-oxide synthase output state. Design and properties of nitric-oxide synthase oxygenase/FMN domain constructs (2006), J. Biol. Chem., 281, 14173-14183.
[Saini 2006] Saini, R.; Patel, S.; Saluja, R.; Sahasrabuddhe, A.A.; Singh, M.P.; Habib, S.; Bajpai, V.K.; Dikshit, M. Nitric oxide synthase localization in the rat neutrophils: immunocytochemical, molecular, and biochemical studies (2006), J. Leukoc. Biol., 79, 519-528.
[Chartier 2007a] Chartier, F.J.; Couture, M. Interactions between substrates and the haem-bound nitric oxide of ferric and ferrous bacterial nitric oxide synthases (2007), Biochem. J., 401, 235-245.
[Ray 2007a] Ray, S.S.; Tejero, J.; Wang, Z.Q.; Dutta, T.; Bhattacharjee, A.; Regulski, M.; Tully, T.; Ghosh, S.; Stuehr, D.J. Oxygenase domain of Drosophila melanogaster nitric oxide synthase: unique kinetic parameters enable a more efficient NO release (2007), Biochemistry, 46, 11857-11864.
[Ray 2007b] Ray, S.S.; Sengupta, R.; Tiso, M.; Haque, M.M.; Sahoo, R.; Konas, D.W.; Aulak, K.; Regulski, M.; Tully, T.; Stuehr, D.J.; Ghosh, S. Reductase domain of Drosophila melanogaster nitric-oxide synthase: redox transformations, regulation, and similarity to mammalian homologues (2007), Biochemistry, 46, 11865-11873.
[Marechal 2007] Marechal, A.; Mattioli, T.A.; Stuehr, D.J.; Santolini, J. Activation of peroxynitrite by inducible nitric-oxide synthase: a direct source of nitrative stress (2007), J. Biol. Chem., 282, 14101-14112.
[Chartier 2007b] Chartier, F.J.; Couture, M. Substrate-specific interactions with the heme-bound oxygen molecule of nitric-oxide synthase (2007), J. Biol. Chem., 282, 20877-20886.
[Wang 2007b] Wang, Z.; Lawson, R.J.; Buddha, M.R.; Wei, C.; Crane, B.R.; Munro, A.W.; Stuehr, D.J. Bacterial flavodoxins support nitric oxide production by Bacillus subtilis nitric-oxide synthase (2007), J. Biol. Chem., 282, 2196-2202.
[Gao 2007] Gao, Y.T.; Roman, L.J.; Martasek, P.; Panda, S.P.; Ishimura, Y.; Masters, B.S. Oxygen metabolism by endothelial nitric-oxide synthase (2007), J. Biol. Chem., 282, 28557-28565.
[Wei 2008] Wei, C.C.; Wang, Z.Q.; Tejero, J.; Yang, Y.P.; Hemann, C.; Hille, R.; Stuehr, D.J. Catalytic reduction of a tetrahydrobiopterin radical within nitric-oxide synthase (2008), J. Biol. Chem., 283, 11734-11742.
[Ilagan 2008] Ilagan, R.P.; Tiso, M.; Konas, D.W.; Hemann, C.; Durra, D.; Hille, R.; Stuehr, D.J. Differences in a conformational equilibrium distinguish catalysis by the endothelial and neuronal nitric-oxide synthase flavoproteins (2008), J. Biol. Chem., 283, 19603-19615.
[Mikula 2009] Mikula, I.; Durocher, S.; Martasek, P.; Mutus, B.; Slama-Schwok, A. Isoform-specific differences in the nitrite reductase activity of nitric oxide synthases under hypoxia (2009), Biochem. J., 418, 673-682.
[Tran 2008] Tran, Q.K.; Leonard, J.; Black, D.J.; Persechini, A. Phosphorylation within an autoinhibitory domain in endothelial nitric oxide synthase reduces the Ca2+ concentrations required for calmodulin to bind and activate the enzyme (2008), Biochemistry, 47, 7557-7566.
[Lee 2008] Lee, Y.Z.; Yang, C.W.; Kang, I.J.; Wu, S.H.; Chao, Y.S.; Chern, J.H.; Lee, S.J. Analogues of 2-phenyl-ethenesulfonic acid phenyl ester have dual functions of inhibiting expression of inducible nitric oxide synthase and activating peroxisome proliferator-activated receptor gamma (2008), Bioorg. Med. Chem. Lett., 18, 5676-5679.
[Sullivan 2008] Sullivan, J.; Smart, E.; Pollock, D.; Pollock, J. Influence of salt on subcellular localization of nitric oxide synthase activity and expression in the renal inner medulla (2008), Clin. Exp. Pharmacol. Physiol., 35, 120-125.
[Schmidt 2008] Schmidt, A.; Bilgasem, S.; Lorkowski, S.; Vischer, P.; Voelker, W.; Breithardt, G.; Siegel, G.; Buddecke, E. Exogenous nitric oxide regulates activity and synthesis of vascular endothelial nitric oxide synthase (2008), Eur. J. Clin. Invest., 38, 476-485.
[de Visser 2008] de Visser, S.P.; Tan, L.S. Is the bound substrate in nitric oxide synthase protonated or neutral and what is the active oxidant that performs substrate hydroxylation? (2008), J. Am. Chem. Soc., 130, 12961-12974.
[Sabat 2009] Sabat, J.; Stuehr, D.J.; Yeh, S.R.; Rousseau, D.L. Characterization of the proximal ligand in the P420 form of inducible nitric oxide synthase (2009), J. Am. Chem. Soc., 131, 12186-12192.
[Li 2008] Li, H.; Das, A.; Sibhatu, H.; Jamal, J.; Sligar, S.G.; Poulos, T.L. Exploring the electron transfer properties of neuronal nitric-oxide synthase by reversal of the FMN redox potential (2008), J. Biol. Chem., 283, 34762-34772.
[Tran 2009] Tran, Q.K.; Leonard, J.; Black, D.J.; Nadeau, O.W.; Boulatnikov, I.G.; Persechini, A. Effects of combined phosphorylation at Ser-617 and Ser-1179 in endothelial nitric-oxide synthase on EC50(Ca2+) values for calmodulin binding and enzyme activation (2009), J. Biol. Chem., 284, 11892-11899.
[Cantoni 2008] Cantoni, O.; Palomba, L.; Persichini, T.; Mariotto, S.; Suzuki, H.; Colasanti, M. Pivotal role of arachidonic acid in the regulation of neuronal nitric oxide synthase activity and inducible nitric oxide synthase expression in activated astrocytes (2008), Methods Enzymol., 440, 243-252.
[Serfozo 2008] Serfozo, Z.; Kiss, P.; Kukor, Z.; Lontay, B.; Palatka, K.; Varga, V.; Erdodi, F.; Elekes, K. Thyroid hormones affect the level and activity of nitric oxide synthase in rat cerebral cortex during postnatal development (2008), Neurochem. Res., 33, 569-578.
[Jin 2009] Jin, B.Y.; Sartoretto, J.L.; Gladyshev, V.N.; Michel, T. Endothelial nitric oxide synthase negatively regulates hydrogen peroxide-stimulated AMP-activated protein kinase in endothelial cells (2009), Proc. Natl. Acad. Sci. USA, 106, 17343-17348.
[Dooley 2008] Dooley, A.; Low, S.Y.; Holmes, A.; Kidane, A.G.; Abraham, D.J.; Black, C.M.; Bruckdorfer, K.R. Nitric oxide synthase expression and activity in the tight-skin mouse model of fibrosis (2008), Rheumatology, 47, 272-280.
[Yokom 2014] Yokom, A.L.; Morishima, Y.; Lau, M.; Su, M.; Glukhova, A.; Osawa, Y.; Southworth, D.R. Architecture of the nitric-oxide synthase holoenzyme reveals large conformational changes and a calmodulin-driven release of the FMN domain (2014), J. Biol. Chem., 289, 16855-16865 .
[Dai 2017] Dai, Y.; Haque, M.M.; Stuehr, D.J. Restricting the conformational freedom of the neuronal nitric-oxide synthase flavoprotein domain reveals impact on electron transfer and catalysis (2017), J. Biol. Chem., 292, 6753-6764 .
[Yan 2020] Yan, J.; Shang, F.F.; He, A.; Hu, S.; Luo, S.; Xia, Y. N-Glycosylation at Asn695 might suppress inducible nitric oxide synthase activity by disturbing electron transfer (2020), Acta Biochim. Biophys. Sin., 52, 1360-1372 .
[Chennoufi 2019] Chennoufi, R.; Cabrie, A.; Nguyen, N.H.; Bogliotti, N.; Simon, F.; Cinquin, B.; Tauc, P.; Boucher, J.L.; Slama-Schwok, A.; Xie, J.; Deprez, E. Light-induced formation of NO in endothelial cells by photoactivatable NADPH analogues targeting nitric-oxide synthase (2019), Biochim. Biophys. Acta, 1863, 1127-1137 .
[Guerby 2021] Guerby, P.; Tasta, O.; Swiader, A.; Pont, F.; Bujold, E.; Parant, O.; Vayssiere, C.; Salvayre, R.; Negre-Salvayre, A. Role of oxidative stress in the dysfunction of the placental endothelial nitric oxide synthase in preeclampsia (2021), Redox Biol., 40, 101861 .
[Seckler 2020] Seckler, J.M.; Shen, J.; Lewis, T.H.J.; Abdulameer, M.A.; Zaman, K.; Palmer, L.A.; Bates, J.N.; Jenkins, M.W.; Lewis, S.J. NADPH diaphorase detects S-nitrosylated proteins in aldehyde-treated biological tissues (2020), Sci. Rep., 10, 21088 .